MAP2: innate immunity interactions
Curated in InnateDB. Organism: Homo sapiens.

APP physically associates with MAP2 (physical association). protein array, PMID 21832049